Biosynthetic pathway of ERG in M
Gram-scale fermentative production of ergothioneine driven by overproduction of cysteine in Escherichia coli. Naoyuki Tanaka, et al. Sci Rep. 2019;9:1895. PMC6374457, F1

Biosynthetic pathway of ERG in M. smegmatis. ERG biosynthesis is mediated by five enzymatic steps. Expression of the foreign genes for EgtB, EgtC, EgtD and EgtE allows E. coli cells to synthesize ERG. EgtA from M. smegmatis is not indispensable because E. coli possesses GshA that catalyzes formation of γ-GC from Cys and glutamate. Met is used following formation of SAM by SAM synthetase (MetK in E. coli).
